GRP78 and endoplasmic reticulum stress
Targeting the GRP78 Pathway for Cancer Therapy. Guanhua Lu, et al. Front Med (Lausanne). 2020;7:351. PMC7409388, F2

GRP78 and endoplasmic reticulum stress. When a cell is under the influence of foreign factors, the endoplasmic reticulum is stressed, leading to the appearance of unfolded proteins or misfolded proteins inside the cell, which accumulates in the cell. At this time, three specific signaling pathways, PERK, IRE1, and ATF6, trigger the unfolded protein response. PERK, IRE1, ATF6, and GRP78 are activated from the binding state to the detached state. GRP78 binds to unfolded proteins or misfolded proteins to correct protein folding, while PERK and other physiological reactions reduce protein synthesis after a series of phosphorylation. In addition, the expression of GRP78 is up-regulated when ERS occurred, and the pro-apoptotic pathways caspase 12, JNK, and CHOP are activated. When UPR exceeds a specified limit, it also induces apoptosis through the caspase 12 pathway.
